MNXR195742: 3-nitropropanoate:NADP+ oxidoreductase

Reaction: 3-nitropropanoate (MNXM1364455) + NADP(+) (MNXM5) = 3-Nitroacrylate (MNXM1369299) + H(+) (MNXM1) + NADPH (MNXM738702)
Mass and charge balanced.
Compounds:
- 3-nitropropanoate (MNXM1364455; chebi:59899), C3H4NO4, charge -1, SMILES O=C([O-])CC[N+](=O)[O-]
- NADP(+) (MNXM5; chebi:58349), C21H25N7O17P3, charge -3, SMILES NC(=O)C1=CC=C[N+]([C@@H]2O[C@H](COP(=O)([O-])OP(=O)([O-])OC[C@H]3O[C@@H](N4C=NC5=C4N=CN=C5N)[C@H](OP(=O)([O-])[O-])[C@@H]3O)[C@@H](O)[C@H]2O)=C1
- 3-Nitroacrylate (MNXM1369299; seedM:cpd01506), C3H2NO4, charge -1, SMILES O=C([O-])C=C[N+](=O)[O-]
- H(+) (MNXM1; mnx:PROTON), H, charge 1, SMILES [H+]
- NADPH (MNXM738702; chebi:57783), C21H26N7O17P3, charge -4, SMILES NC(=O)C1=CN([C@@H]2O[C@H](COP(=O)([O-])OP(=O)([O-])OC[C@H]3O[C@@H](N4C=NC5=C4N=CN=C5N)[C@H](OP(=O)([O-])[O-])[C@@H]3O)[C@@H](O)[C@H]2O)C=CC1
EC numbers: 1.3.1.16 (beta-nitroacrylate reductase)

The same reaction in each source database:
- ModelSEED rxn02753 (3-nitropropanoate:NADP+ oxidoreductase; R03900; beta-nitroacrylate reductase): NADP + 3-Nitropropanoate = NADPH + H+ + 3-Nitroacrylate
